Pathway figure: Advanced Macromolecular Architectures via Inorganic Polymers
Paper: Advanced Macromolecular Architectures via Inorganic Polymers. Edip Ajvazi, et al. Macromol Rapid Commun. 2025 Nov 21;47(2). PMC12829527, F14

Caption: Synthetic pathways toward PPE graft‐polymers by ROP of macromonomers in a grafting‐through approach (a) [71], as well as a grafting‐through approach via pendant ATRP initiating sites (b) [72]
